amino acid ABC transporter periplasmic binding protein (PA1260)

Organism: Pseudomonas aeruginosa PAO1
Location: Periplasmic
General function: transport, hydroxyproline transport
Specific function: transporter activity

Gene Ontology:
Component: ATP-binding cassette (ABC) transporter complex
Function: transporter activity
Process: transport; hydroxyproline transport